# Niemann-Pick disease
Organism: Homo sapiens
Source: UniProt keyword, keyword

Members (3):
NPC1, NPC2, SMPD1